squalene synthase
Rhea reaction RHEA:32295

Enzyme classification: EC 2.5.1.21, squalene synthase
Equation: 2 (2E,6E)-farnesyl diphosphate + NADPH + H(+) = squalene + 2 diphosphate + NADP(+)
Left side:
- 2 x (2E,6E)-farnesyl diphosphate [2-trans,6-trans-farnesyl diphosphate(3−)]: CHEBI:175763; formula C15H25O7P2, charge -3; SMILES CC(C)=CCC/C(C)=C/CC/C(C)=C/COP(=O)([O-])OP(=O)([O-])[O-]
- NADPH [NADPH(4−)]: CHEBI:57783; formula C21H26N7O17P3, charge -4; SMILES NC(=O)C1=CN([C@@H]2O[C@H](COP(=O)([O-])OP(=O)([O-])OC[C@H]3O[C@@H](n4cnc5c(N)ncnc54)[C@H](OP(=O)([O-])[O-])[C@@H]3O)[C@@H](O)[C@H]2O)C=CC1
- H(+) [hydron]: CHEBI:15378; formula H, charge 1; SMILES [H+]
Right side:
- squalene: CHEBI:15440; formula C30H50, charge 0; SMILES CC(C)=CCC/C(C)=C/CC/C(C)=C/CC/C=C(\C)CC/C=C(\C)CCC=C(C)C
- NADP(+) [NADP(3−)]: CHEBI:58349; formula C21H25N7O17P3, charge -3; SMILES NC(=O)c1ccc[n+]([C@@H]2O[C@H](COP(=O)([O-])OP(=O)([O-])OC[C@H]3O[C@@H](n4cnc5c(N)ncnc54)[C@H](OP(=O)([O-])[O-])[C@@H]3O)[C@@H](O)[C@H]2O)c1
- 2 x diphosphate [diphosphate(3−)]: CHEBI:33019; formula HO7P2, charge -3; SMILES O=P([O-])([O-])OP(=O)([O-])O
Reaction SMILES (left to right): CC(C)=CCC/C(C)=C/CC/C(C)=C/COP(=O)([O-])OP(=O)([O-])[O-].CC(C)=CCC/C(C)=C/CC/C(C)=C/COP(=O)([O-])OP(=O)([O-])[O-].NC(=O)C1=CN([C@@H]2O[C@H](COP(=O)([O-])OP(=O)([O-])OC[C@H]3O[C@@H](N4C=NC5=C4N=CN=C5N)[C@H](OP(=O)([O-])[O-])[C@@H]3O)[C@@H](O)[C@H]2O)C=CC1.[H+]>>CC(C)=CCC/C(C)=C/CC/C(C)=C/CC/C=C(\C)CC/C=C(\C)CCC=C(C)C.O=P([O-])([O-])OP(=O)([O-])O.O=P([O-])([O-])OP(=O)([O-])O.NC(=O)C1=CC=C[N+]([C@@H]2O[C@H](COP(=O)([O-])OP(=O)([O-])OC[C@H]3O[C@@H](N4C=NC5=C4N=CN=C5N)[C@H](OP(=O)([O-])[O-])[C@@H]3O)[C@@H](O)[C@H]2O)=C1
Status: approved, chemically balanced.
Gene Ontology function: GO:0051996 squalene synthase [NAD(P)H] activity
Cross-references: M-CSA M0264; MetaCyc RXN-13162; KEGG R06223
Comment: Multi-step reaction: RHEA:22672 and RHEA:22232.

Enzymes curated in Swiss-Prot (35 proteins, 26 organisms):
- Arabidopsis thaliana (Mouse-ear cress): SQS1, Squalene synthase 1 (P53799; experimental; PMID:18236008, PMID:7892265)
- Botryococcus braunii (Green alga): LOS, Lycopaoctaene synthase (A0A142ZC57; experimental; PMID:27050299); LSS, Squalene synthase LSS (A0A144YEA5; experimental; PMID:27050299); BSS, Squalene synthase BSS (Q9SDW9; experimental; PMID:10620354)
- Homo sapiens (Human): FDFT1, Squalene synthase (P37268; physiological direction left-to-right; experimental; PMID:10896663)
- Mus musculus (Mouse): Fdft1, Squalene synthase (P53798; experimental; PMID:10521476)
- Rattus norvegicus (Rat): Fdft1, Squalene synthase (Q02769; physiological direction left-to-right; experimental; PMID:9575210)
- Saccharomyces cerevisiae (strain ATCC 204508 / S288c) (Baker's yeast): ERG9, Squalene synthase ERG9 (P29704; physiological direction left-to-right; experimental; PMID:1807826, PMID:8323279)
- Solanum lycopersicum (Tomato) (Lycopersicon esculentum): SS, Squalene synthase (D0VFU8; experimental; PMID:27050299)
- Aspergillus fumigatus (strain ATCC MYA-4609 / CBS 101355 / FGSC A1100 / Af293) (Neosartorya fumigata): erg9, Squalene synthase erg9 (Q4WAG4; physiological direction left-to-right; by similarity)
- Bos taurus (Bovine): FDFT1, Squalene synthase (Q32KR6; physiological direction left-to-right; by similarity)
- Candida albicans (Yeast): ERG9, Squalene synthase ERG9 (P78589; physiological direction left-to-right; by similarity)
- Candida albicans (strain SC5314 / ATCC MYA-2876) (Yeast): ERG9, Squalene synthase ERG9 (A0A1D8PI71; physiological direction left-to-right; by similarity)
- Candida glabrata (strain ATCC 2001 / BCRC 20586 / JCM 3761 / NBRC 0622 / NRRL Y-65 / CBS 138) (Yeast) (Nakaseomyces glabratus): ERG9, Squalene synthase (Q9HGZ6)
- Cochliobolus lunatus (Filamentous fungus) (Curvularia lunata): clz20, Squalene synthase clz20 (A0A345BJQ0; by similarity)
- Dictyostelium discoideum (Social amoeba): fdfT, Squalene synthase (Q54DR1)
- Eremothecium gossypii (strain ATCC 10895 / CBS 109.51 / FGSC 9923 / NRRL Y-1056) (Yeast) (Ashbya gossypii): ERG9, Squalene synthase (Q752X9)
- Ganoderma lucidum (Ling zhi medicinal fungus) (Bracket fungus): SQS, Squalene synthase (A0SJQ5; physiological direction left-to-right; curator inference; PMID:18051320)
- Gibberella zeae (strain ATCC MYA-4620 / CBS 123657 / FGSC 9075 / NRRL 31084 / PH-1) (Wheat head blight fungus) (Fusarium graminearum): ERG9, Squalene synthase ERG9 (V6RPN0; physiological direction left-to-right; by similarity)
- Mycosarcoma maydis (Corn smut fungus) (Ustilago maydis): ERG9, Squalene synthase (Q92459)
- Neurospora crassa (strain ATCC 24698 / 74-OR23-1A / CBS 708.71 / DSM 1257 / FGSC 987): erg-6, Probable squalene synthase (Q7S4Z6)
- Nicotiana benthamiana: Squalene synthase (P53800)
- Panax ginseng (Korean ginseng): SS10, Squalene synthase 10 (A0A1P7Y0A2; physiological direction left-to-right; by similarity); SS12, Squalene synthase 12 (A0A1P7Y0A8; physiological direction left-to-right; by similarity); SS8, Squalene synthase 8 (A0A1P7Y0C9; physiological direction left-to-right; by similarity); SS13, Squalene synthase 13 (A0A1P7Y0D0; physiological direction left-to-right; by similarity); SS11, Squalene synthase 11 (A0A1P7Y0D4; physiological direction left-to-right; by similarity); SS2, Squalene synthase 2 (C9E894; physiological direction left-to-right; by similarity; PMID:29509695); SS3, Squalene synthase 3 (D2K762; physiological direction left-to-right; by similarity; PMID:29509695); SS1, Squalene synthase 1 (O48666; physiological direction left-to-right; by similarity; PMID:29509695)
- Phoma sp. (strain ATCC 20986 / MF5453): R6, Squalene synthase R6 (A0A3G1DJL2; by similarity)
- Pongo abelii (Sumatran orangutan) (Pongo pygmaeus abelii): FDFT1, Squalene synthase (Q5R6U3; physiological direction left-to-right; by similarity)
- Schizosaccharomyces pombe (strain 972 / ATCC 24843) (Fission yeast): erg9, Squalene synthase (P36596; physiological direction left-to-right; curator inference; PMID:8474436)
- Williopsis jadinii (Torula yeast) (Cyberlindnera jadinii): ERG9, Squalene synthase (O74165)
- Yarrowia lipolytica (strain CLIB 122 / E 150) (Yeast) (Candida lipolytica): SQS1, Squalene synthase (Q9Y753)

Literature: PMID:12137537, PMID:10677224, PMID:10896663, PMID:11111077
